Lobelanine
KEGG compound C10157

Properties:
Formula: C22H25NO2
Exact mass: 335.1885
Mol weight: 335.44

Reactions:
Piperideine + trans-Cinnamate + Benzoyl-CoA <=> Lobelanine + CoA (R08423)
Lobelanine <=> Lobeline (R08424)

Pathways:
Tropane, piperidine and pyridine alkaloid biosynthesis (map00960)
Biosynthesis of alkaloids derived from ornithine, lysine and nicotinic acid (map01064)
Biosynthesis of secondary metabolites (map01110)

Classification:
Phytochemical compounds > Alkaloids > Alkaloids derived from lysine > Piperidine alkaloids

Cross-references:
CAS: 579-21-5
PubChem: 12343
KNApSAcK: C00002052
NIKKAJI: J215.842F
